HYP2 (SGD:S000000760)
Organism: Saccharomyces cerevisiae S288C
Type: Gene Ontology causal activity model

Annotated activities:
- HYP2 has RNA binding [PMID 19120453]
- HYP2 has chromatin binding [PMID 42171687]
- HYP2 acts in translational frameshifting [PMID 19424157]
- HYP2 acts in cytoplasmic translational termination [PMID 19424157]
- HYP2 acts in cytoplasmic translational initiation [PMID 21451136]
- HYP2 acts in cytoplasmic translational elongation [PMID 19338753, PMID 19424157]
- HYP2 acts in cytoplasmic translational elongation through polyproline stretches [PMID 24923804]
- HYP2 has ribosome binding [PMID 16215987]
- HYP2 has translation elongation factor activity [PMID 19424157]
- HYP2 has translation initiation factor activity [PMID 21451136]
Other statements:
- HYP2 (located in cytoplasm) [PMID 11914276]
- HYP2 (located in mitochondrion) [PMID 14576278]
- HYP2 (located in mitochondrion) [PMID 16823961]
- HYP2 (located in mitochondrion) [PMID 24769239]
- HYP2 (located in perinuclear region of cytoplasm) [PMID 11861547]